Reaction: H2O + D-Alanyl-L-alanine <-> L-Alanine + D-Alanine (SABIO-RK)

Ochrobactrum anthropi: D-stereospecific aminopeptidase (EC 3.4.11.19).
  H2O + D-Alanyl-L-alanine => L-Alanine + D-Alanine; pH 8, 30 °C; Km(D-Alanyl-L-alanine) 0.00103 M, Vmax 0.0052 katal g^-1, concentration(D-Alanyl-L-alanine) 0 to 0.1 M